# mannuronan 5-epimerase
KEGG ortholog K01795
Symbol: algG
EC: 5.1.3.37

## Reactions catalysed
* (beta-D-Mannuronate)n <=> (Alginate)n (R08693)

## Pathways
* Fructose and mannose metabolism (map00051)
* Metabolic pathways (map01100)

## Functional classification
* Enzymes > 5. Isomerases > 5.1  Racemases and epimerases > 5.1.3  Acting on carbohydrates and derivatives > 5.1.3.37  mannuronan 5-epimerase

## Genes in model organisms
* Pseudomonas aeruginosa PAO1: algG

## Cross-references
* COG: COG3420

## References
* Franklin MJ et al. Pseudomonas aeruginosa AlgG is a polymer level alginate C5-mannuronan epimerase. J Bacteriol 176:1821-30 (1994) PMID:8144447
